Caption: PIM/LAM biosynthetic pathway. Phosphatidylinositol (PI) is converted to PIMs via substitution with up to six mannose units by mannosyltransferases, some of which have been identified. The sequence of reactions converting PIM1 to AcPIM2 may be flexible. PIM2, PIM4, and PIM6 can be substituted with one or two additional acyl groups. The underlined species accumulate as metabolic end products in wild-type M. smegmatis. AcPIM4 is modified by the α(1→2) mannosyltransferase PimE to form the higher PIMs and is thought to be hyperextended by α(1→6) mannosyltransferases to form LM, which is further extended with branched arabinans to form LAM. Thus, AcPIM4 is the likely bifurcation point of LM/LAM and polar PIM synthesis. The role of LpqW is unclear, but its loss leads to a decrease in LM/LAM biosynthesis.
Paper: Mutations in pimE Restore Lipoarabinomannan Synthesis and Growth in a Mycobacterium smegmatis lpqW Mutant . Paul K. Crellin, et al. J Bacteriol. 2008 May;190(10):3690-3699. PMC2395014, F1
Pathway figure: PIM/LAM biosynthetic pathway
